Acetyl-CoA biosynthesis: steps and enzymes across species

Class: Metabolic intermediate biosynthesis. Curated in 344 organisms.

Members:
- Succinyl-CoA:acetate CoA-transferase (EC 2.8.3.18), 1 protein: succinyl-CoA + acetate = succinate + acetyl-CoA

Sub-pathway: acetyl-CoA from acetate
Step 1 of 2:
- Acetate kinase (EC 2.7.2.1), 314 proteins: acetate + ATP = acetyl phosphate + ADP
- Acetate kinase 1 (EC 2.7.2.1), 14 proteins: acetate + ATP = acetyl phosphate + ADP
- Acetate kinase 2 (EC 2.7.2.1), 13 proteins: acetate + ATP = acetyl phosphate + ADP
- Probable acetate kinase (EC 2.7.2.1), 5 proteins: acetate + ATP = acetyl phosphate + ADP
- Acetate kinase AckA (EC 2.7.2.1), 1 protein: acetate + ATP = acetyl phosphate + ADP
Step 2 of 2:
- Phosphate acetyltransferase (EC 2.3.1.8), 46 proteins: acetyl-CoA + phosphate = acetyl phosphate + CoA
- Phosphate acetyltransferase (EC 2.3.1.222, 2.3.1.8), 1 protein: acetyl-CoA + phosphate = acetyl phosphate + CoA; propanoyl-CoA + phosphate = propanoyl phosphate + CoA

Sub-pathway: acetyl-CoA from malonyl-CoA
Step 1 of 1:
- Malonyl-CoA decarboxylase, mitochondrial (EC 4.1.1.9), 4 proteins: malonyl-CoA + H(+) = acetyl-CoA + CO2
